Phosphatidylethanolamine biosynthesis in Nitrobacter hamburgensis (strain DSM 10229 / NCIMB 13809 / X14)

Class: Phospholipid metabolism

Sub-pathway: phosphatidylethanolamine from CDP-diacylglycerol
Step 2 of 2: Phosphatidylserine decarboxylase proenzyme, gene psd (Nham_1493), UniProt Q1QN82, EC 4.1.1.65
  a 1,2-diacyl-sn-glycero-3-phospho-L-serine + H(+) = a 1,2-diacyl-sn-glycero-3-phosphoethanolamine + CO2 [RHEA:20828]
  Cofactors: pyruvate
  Location: Cell membrane; Peripheral membrane protein
  Function: Catalyzes the formation of phosphatidylethanolamine (PtdEtn) from phosphatidylserine (PtdSer).
  Evidence for the pathway: by sequence model
